3-methylbutanoate + ATP + CoA = 3-methylbutanoyl-CoA + AMP + diphosphate
Rhea reaction RHEA:46184

Left side:
- 3-methylbutanoate [isovalerate]: CHEBI:48942; formula C5H9O2, charge -1; SMILES CC(C)CC(=O)[O-]
- ATP [ATP(4−)]: CHEBI:30616; formula C10H12N5O13P3, charge -4; SMILES Nc1ncnc2c1ncn2[C@@H]1O[C@H](COP(=O)([O-])OP(=O)([O-])OP(=O)([O-])[O-])[C@@H](O)[C@H]1O
- CoA [coenzyme A(4−)]: CHEBI:57287; formula C21H32N7O16P3S, charge -4; SMILES CC(C)(COP(=O)([O-])OP(=O)([O-])OC[C@H]1O[C@@H](n2cnc3c(N)ncnc32)[C@H](O)[C@@H]1OP(=O)([O-])[O-])[C@@H](O)C(=O)NCCC(=O)NCCS
Right side:
- 3-methylbutanoyl-CoA [isovaleryl-CoA(4−)]: CHEBI:57345; formula C26H40N7O17P3S, charge -4; SMILES CC(C)CC(=O)SCCNC(=O)CCNC(=O)[C@H](O)C(C)(C)COP(=O)([O-])OP(=O)([O-])OC[C@H]1O[C@@H](n2cnc3c(N)ncnc32)[C@H](O)[C@@H]1OP(=O)([O-])[O-]
- AMP [adenosine 5'-monophosphate(2−)]: CHEBI:456215; formula C10H12N5O7P, charge -2; SMILES Nc1ncnc2c1ncn2[C@@H]1O[C@H](COP(=O)([O-])[O-])[C@@H](O)[C@H]1O
- diphosphate [diphosphate(3−)]: CHEBI:33019; formula HO7P2, charge -3; SMILES O=P([O-])([O-])OP(=O)([O-])O
Reaction SMILES (left to right): CC(C)CC(=O)[O-].NC1=NC=NC2=C1N=CN2[C@@H]1O[C@H](COP(=O)([O-])OP(=O)([O-])OP(=O)([O-])[O-])[C@@H](O)[C@H]1O.CC(C)(COP(=O)([O-])OP(=O)([O-])OC[C@H]1O[C@@H](N2C=NC3=C2N=CN=C3N)[C@H](O)[C@@H]1OP(=O)([O-])[O-])[C@@H](O)C(=O)NCCC(=O)NCCS>>CC(C)CC(=O)SCCNC(=O)CCNC(=O)[C@H](O)C(C)(C)COP(=O)([O-])OP(=O)([O-])OC[C@H]1O[C@@H](N2C=NC3=C2N=CN=C3N)[C@H](O)[C@@H]1OP(=O)([O-])[O-].NC1=NC=NC2=C1N=CN2[C@@H]1O[C@H](COP(=O)([O-])[O-])[C@@H](O)[C@H]1O.O=P([O-])([O-])OP(=O)([O-])O
Status: approved, chemically balanced.
Gene Ontology function: GO:0031955 short-chain fatty acid-CoA ligase activity
Specific form of: a short-chain fatty acid + ATP + CoA = a short-chain fatty acyl-CoA + AMP + diphosphate (RHEA:52860)

Enzymes curated in Swiss-Prot (3 proteins, 2 organisms):
- Arabidopsis thaliana (Mouse-ear cress): AAE2, Isovalerate--CoA ligase AAE2 (Q9SEY5; physiological direction left-to-right; experimental; PMID:23300257)
- Humulus lupulus (European hop): CCL2, Isovalerate--CoA ligase CCL2 (M4IRL4; physiological direction left-to-right; experimental; PMID:23300257); CCL3, Acetate--CoA ligase CCL3 (M4IS88; physiological direction left-to-right; experimental; PMID:23300257)

Literature: PMID:23300257, PMID:11470804
